Caption: The image is of an organelle containting 10-100 associated 2.5 megadalton NRPS-PKS megacomplexes from B. subtilis []. The erythromycin pathway is shown from Saccharopolyspora erythraea NRRL 2338 and echinomycin pathway from Streptomyces lasaliensis. For erythromycin, chemical groups added by post-assembly-line tailoring enzymes (two P450s and two glycosyltransferases) are shown in red. Abbreviations: A = adenylation, T = thiolation, C = condensation, E = epimerization, MT = methyltransferase, TE = thioesterase, AT = acyltransferase, KS = ketosynthase, KR = ketoreductase, DH = dehydratase, ER = enoylreductase. Bacteriochlorophyll (bottom left) is incorporated into light harvesting complexes. FeMoCo (bottom right) is produced by a metabolic pathway () and incorporated into nitrogenase (image from []). All images reproduced with permission.
Paper: Prokaryotic Gene Clusters: A Rich Toolbox for Synthetic Biology. Michael Fischbach, et al. Biotechnol J. ;5(12):1277-1296. PMC3904232, F4
Pathway figure: Prokaryotic Gene Clusters: A Rich Toolbox for Synthetic Biology
